short-chain dehydrogenase/reductase 3
KEGG ortholog K11146
Symbol: DHRS3
EC: 1.1.1.300

Reactions catalysed
Retinol + NADP+ <=> Retinal + NADPH + H+ (R08379)

Pathways
Retinol metabolism (map00830)
Metabolic pathways (map01100)
Biosynthesis of cofactors (map01240)

Functional classification
Enzymes > 1. Oxidoreductases > 1.1  Acting on the CH-OH group of donors > 1.1.1  With NAD+ or NADP+ as acceptor > 1.1.1.300  NADP-retinol dehydrogenase

Genes in model organisms
Homo sapiens (human): DHRS3
Mus musculus (house mouse): Dhrs3
Rattus norvegicus (rat): Dhrs3
Danio rerio (zebrafish): dhrs3a, dhrs3b

Cross-references
GO: 0052650

References
Haeseleer F et al. Molecular characterization of a novel short-chain dehydrogenase/reductase that reduces all-trans-retinal. J Biol Chem 273:21790-9 (1998) PMID:9705317
